Pathway: 1,6-anhydro-N-acetylmuramate degradation
Organism: Sinorhizobium medicae (strain WSM419) (Ensifer medicae)

Class: Amino-sugar metabolism

Member: Anhydro-N-acetylmuramic acid kinase, gene anmK (Smed_1472), UniProt A6U9I7, EC 2.7.1.170
  1,6-anhydro-N-acetyl-beta-muramate + ATP + H2O = N-acetyl-D-muramate 6-phosphate + ADP + H(+) [RHEA:24952]
  Function: Catalyzes the specific phosphorylation of 1,6-anhydro-N-acetylmuramic acid (anhMurNAc) with the simultaneous cleavage of the 1,6-anhydro ring, generating MurNAc-6-P. Is required for the utilization of anhMurNAc either imported from the medium or derived from its own cell wall murein, and thus plays a role in cell wall recycling.
  Evidence for the pathway: by sequence model
